RNF6: innate immunity interactions
Curated in InnateDB. Organism: Homo sapiens.

NME2 interacts with RNF6 (physical association; RNF6 dna). chromatin immunoprecipitation assay, epithelial cell of lung, lung adenocarcinoma cell line, PMID 25249619